TSPAN14
Organism: Homo sapiens
Protein name: Tetraspanin-14

Ligands in cell-cell communication lists:
ADAM10 (Disintegrin and metalloproteinase domain-containing protein 10): listed by CellTalkDB, Cellinker (via LIANA), LIANA consensus, NicheNet v2; PMID 30013551